# 17-O-acetylnorajmaline O-acetylhydrolase
KEGG reaction R05880

[Equation]
17-O-Acetylnorajmaline + H2O <=> Norajmaline + Acetate

[Compounds]
- H2O (C00001, H2O)
- Acetate (C00033, C2H4O2)
- 17-O-Acetylnorajmaline (C11809, C21H26N2O3)
- Norajmaline (C11810, C19H24N2O2)

[Substrate-product pairs]
- 17-O-Acetylnorajmaline / Norajmaline (RC00055)
- Acetate / 17-O-Acetylnorajmaline (RC00523)

[Pathways]
- Indole alkaloid biosynthesis (map00901)
- Metabolic pathways (map01100)
- Biosynthesis of secondary metabolites (map01110)

[Modules]
- Ajmaline biosynthesis, geissoschizine => ajmaline (M00979)

[Enzymes]
- acetylajmaline esterase (EC 3.1.1.80)

[Orthologs]
- acetylajmaline esterase (AAE, K21026)

[Cross-references]
- RHEA: 23799
